Automatic matches of the figure's words to Homo sapiens gene names (unchecked): TLR2, TLR6, TLR8, MYD88, IRAK1, IRAK4, IL1B
Automatic matches of the figure's words to Mus musculus gene names (unchecked): Tlr2, Tlr6, Tlr8, Myd88, Irak1, Irak4

Caption: . Two small pathways in toll receptor pathway induced by MO.
Paper: Comprehensive RNA-Seq profiling of the lung transcriptome of Bashbay sheep in response to experimental Mycoplasma ovipneumoniae infection. Zhihui Du, et al. PLoS One. 2020;15(7):e0214497. PMC7343132, F6
Pathway figure: Comprehensive RNA-Seq profiling of the lung transcriptome of Bashbay sheep in response to experimental Mycoplasma ovipneumoniae infection
